Pathway figure: Transduction of stem cell differentiation induced by physical factors
Paper: Nanoscale Morphologies on the Surface of Substrates/Scaffolds Enhance Chondrogenic Differentiation of Stem Cells: A Systematic Review of the Literature. Yi Xiao, et al. Int J Nanomedicine. 2024;19(NA). PMC11615010, F4
Text mining of the figure suggests these Homo sapiens genes: MYH14, MYO6, MYO10, MYO16, MYO19, MYH1, MYH10, MYH11, MYH13, MYH15, MYH16, MYH2, MYH3, MYH4, MYH6, MYH7, MYH7B, MYH8, MYH9, MYO1A, MYO1B, MYO1C, MYO1D, MYO1E, MYO1F, MYO1G, MYO1H, MYO3A, MYO3B, MYO5A, MYO5B, MYO5C, MYO7A, MYO7B, MYO9A, MYO9B, MYO15A, MYO15B, MYO18A, MYO18B, MYL1, MYL3, MYL4, MYL6, MYL6B, MYL10, MYL12A, MYL12B, MYL2, MYL5, MYL7, MYL9, MYL11, ROCK1, ROCK2, RHOA, ACTA1, ACTA2, ACTB, ACTC1, ACTG1, ACTG2, SRC, PTK2, ACAT1, MAT1A

Caption: Transduction of stem cell differentiation induced by physical factors. Substrate morphology, roughness, and stiffness are sensed by integrins, and activated integrins activate FAK and tyrosine kinase Src, transmiting information about physical factors to the subsequent RhoA/ROCK signaling pathway. Activated RhoA stimulates actin phosphorylation and further activates ROCK, thereby increasing the stability of actin polymeric filaments. Myosin II, a downstream effector of ROCK, is essential for increasing cellular tension and binding sites for adhesion plaque proteins. In addition, Src activation primarily regulates actin morphology, and RhoA/ROCK significantly affects fiber formation. Ultimately, it affects cell differentiation by regulating cytoskeleton formation and actin morphology. Created in BioRender. Xiao, Y. (2024) https://BioRender.com/q28g769
